Lysine/ Threonine Biosynthesis in Helicobacter pylori 26695
Subsystem of iIT341, a genome-scale metabolic model of Helicobacter pylori 26695. It holds 4 reactions and 4 genes.

1. Homoserine dehydrogenase (NADPH) (HSDy), EC 1.1.1.3
   L-Homoserine + NADP+ <=> L-Aspartate 4-semialdehyde + H+ + NADPH  (cytosol)
   Genes: HP0822

2. Homoserine kinase (HSK), EC 2.7.1.39
   ATP + L-Homoserine => ADP + H+ + O-Phospho-L-homoserine  (cytosol)
   Genes: HP1050

3. Threonine synthase (THRS), EC 4.2.3.1
   H2O + O-Phospho-L-homoserine => Phosphate + L-Threonine  (cytosol)
   Genes: HP0098

4. Tetrahydrodipicolinate succinylase (THDPS), EC 2.3.1.117
   H2O + Succinyl-CoA + 2,3,4,5-Tetrahydrodipicolinate => CoA + N-Succinyl-2-L-amino-6-oxoheptanedioate  (cytosol)
   Genes: HP0626

Genes: HP0822, HP1050, HP0626, HP0098